ryodipine
Homo sapiens, Comparative Toxicogenomics Database, MeSH C045912

Ryodipine results in increased activity of protein:
- AR, ESR1 (PMID 25257666)
